Organism: Vesicular stomatitis Indiana virus
Source: miRTarBase
Content: experimentally tested microRNA to target interactions; genes are those of the organism named

Tested and not found to be a functional target (1):
- VSIVgp2 (NS protein;protein C'): Luciferase reporter assay; PMID 17613256

microRNA: mmu-miR-378a-5p
